Cortisone
Rattus norvegicus, Comparative Toxicogenomics Database, MeSH D003348

Cortisone results in increased expression of mRNA:
- Hsd11b1 (PMID 30993381)
- Sgk1 (PMID 16533503)

Cortisone results in increased activity of protein:
- Glul (PMID 30993381)

Interactions in context:
- Cortisone inhibits the reaction [Doxorubicin results in increased activity of CASP3 protein] (PMID 15755911)
- Cortisone promotes the reaction [[trimethyltin chloride results in increased abundance of trimethyltin] which results in increased expression of HSD11B1 mRNA] (PMID 30993381)
- HSD11B1 protein affects the susceptibility to Cortisone (PMID 22606287)
- [HSD11B1 protein affects the susceptibility to Cortisone] which results in decreased activity of NFE2L2 protein (PMID 22606287)
- [HSD11B1 protein co-treated with Cortisone] results in decreased expression of NQO1 mRNA (PMID 22606287)
- Phenylephrine promotes the reaction [Cortisone results in increased expression of SGK1 mRNA] (PMID 16533503)
- Tetradecanoylphorbol Acetate promotes the reaction [Cortisone results in increased expression of SGK1 mRNA] (PMID 16533503)

Effects on cell and tissue processes:
- Cortisone results in increased glomerular filtration, in Kidney (PMID 13460231)
- Plant Extracts inhibits the reaction [[Sodium Fluoride affects metabolic process] which results in increased abundance of Cortisone], in Serum (PMID 34089294)
- [Sodium Fluoride affects metabolic process] which results in increased abundance of Cortisone, in Serum (PMID 34089294)
- Cortisone results in increased positive regulation of urine volume, in Kidney (PMID 13460231)
- [ammonium 2,3,3,3-tetrafluoro-2-(heptafluoropropoxy)-propanoate affects steroid metabolic process] which results in increased abundance of Cortisone, in Liver (PMID 38583503)
